MNXR179591: RXN66-22-(NAD)

Reaction: NADH + 4alpha-formyl-5alpha-cholest-8-en-3beta-ol + O2 = 4alpha-carboxy-5alpha-cholest-8-ene-3beta-ol + NAD(+) + H2O
Mass and charge balanced.
Compounds:
- NADH (MNXM10; chebi:57945), C21H27N7O14P2, charge -2, SMILES NC(=O)C1=CN([C@@H]2O[C@H](COP(=O)([O-])OP(=O)([O-])OC[C@H]3O[C@@H](N4C=NC5=C4N=CN=C5N)[C@H](O)[C@@H]3O)[C@@H](O)[C@H]2O)C=CC1
- 4alpha-formyl-5alpha-cholest-8-en-3beta-ol (MNXM1103809; chebi:87054), C28H46O2, charge 0, SMILES CC(C)CCC[C@@H](C)[C@H]1CC[C@H]2C3=C(CC[C@]12C)[C@@]1(C)CC[C@H](O)[C@@H](C=O)[C@@H]1CC3
- O2 (MNXM735438; chebi:15379), O2, charge 0, SMILES O=O
- 4alpha-carboxy-5alpha-cholest-8-ene-3beta-ol (MNXM726071; chebi:87055), C28H45O3, charge -1, SMILES CC(C)CCC[C@@H](C)[C@H]1CC[C@H]2C3=C(CC[C@]12C)[C@@]1(C)CC[C@H](O)[C@@H](C(=O)[O-])[C@@H]1CC3
- NAD(+) (MNXM8; chebi:57540), C21H26N7O14P2, charge -1, SMILES NC(=O)C1=CC=C[N+]([C@@H]2O[C@H](COP(=O)([O-])OP(=O)([O-])OC[C@H]3O[C@@H](N4C=NC5=C4N=CN=C5N)[C@H](O)[C@@H]3O)[C@@H](O)[C@H]2O)=C1
- H2O (WATER; mnx:WATER), H2O, charge 0, SMILES [H]O[H]
EC numbers: 1.14.13.72 (Transferred entry: 1.14.18.9)

The same reaction in each source database:
- ModelSEED rxn31027 (RXN66-22-(NAD); reac_1226): NADH + O2 + 4alpha-formyl-5alpha-cholesta-8-en-3beta-ol = H2O + NAD + 4alpha-carboxy-5alpha-cholesta-8-en-3beta-ol
- ModelSEED rxn37494 (RXN66-22.c.metaexp.NAD_NADH; RXN66-22-(NAD)): NADH + O2 + 4alpha-formyl-5alpha-cholesta-8-en-3beta-ol = H2O + NAD + 4alpha-carboxy-5alpha-cholesta-8-en-3beta-ol
- ModelSEED rxn37496 (RXN66-22.e.metaexp.NAD_NADH; RXN66-22-(NAD)): NADH + O2 + 4alpha-formyl-5alpha-cholesta-8-en-3beta-ol = H2O + NAD + 4alpha-carboxy-5alpha-cholesta-8-en-3beta-ol
- ModelSEED rxn37498 (RXN66-22.r.metaexp.NAD_NADH; RXN66-22-(NAD)): NADH + O2 + 4alpha-formyl-5alpha-cholesta-8-en-3beta-ol = H2O + NAD + 4alpha-carboxy-5alpha-cholesta-8-en-3beta-ol
